MNXR167423: reaction in the MetaNetX namespace

Reaction: reduced [NADPH--hemoprotein reductase] (MNXM1090405) + 19-hydroxytestosterone (MNXM1104220) + O2 (MNXM735438) = oxidized [NADPH--hemoprotein reductase] (MNXM1090406) + 19-oxotestosterone (MNXM3143) + 2 H2O (WATER)
Not balanced or not checked.
Compounds:
- reduced [NADPH--hemoprotein reductase] (MNXM1090405; rheaG:11964)
- 19-hydroxytestosterone (MNXM1104220; chebi:798), C19H28O3, charge 0, SMILES C[C@]12CC[C@H]3[C@@H](CCC4=CC(=O)CC[C@@]43CO)[C@@H]1CC[C@@H]2O
- O2 (MNXM735438; chebi:15379), O2, charge 0, SMILES O=O
- oxidized [NADPH--hemoprotein reductase] (MNXM1090406; rheaG:11965)
- 19-oxotestosterone (MNXM3143; chebi:75308), C19H26O3, charge 0, SMILES C[C@]12CC[C@H]3[C@@H](CCC4=CC(=O)CC[C@@]43C=O)[C@@H]1CC[C@@H]2O
- H2O (WATER; mnx:WATER), H2O, charge 0, SMILES [H]O[H]

The same reaction in each source database:
- Rhea 38183: 19-hydroxytestosterone + reduced [NADPH--hemoprotein reductase] + O2 = 19-oxotestosterone + oxidized [NADPH--hemoprotein reductase] + 2 H2O + H(+)
